One subsystem of Published model iCB925, a genome-scale metabolic model of an organism that the file does not name: 2 reactions and 2 genes.
The model file names no subsystems; reactions are grouped by the subsystem or pathway that their identifiers have in BiGG, VMH, KEGG or MetaCyc, so a group may be only a fragment of its pathway.

reaction | equation | compartment | EC | gene rule | PMID
Thiamine diphosphokinase | atp + thm => amp + h + thmpp | cytoplasm | 2.7.6.2 | Cbei_1154 | -
Thiaminase | h2o + thm => 4ahmmp + 4mhetz + h | cytoplasm | 3.5.99.2 | Cbei_2088 | -

Genes: Cbei_1154, Cbei_2088

Subsystem: Thiamine metabolism